cytochalasans biosynthetic gene cluster (FunBGCs FBGC00166)

Organism: Aspergillus flavipes CNL-338
Core enzymes: PKS-NRPS

Genes, in cluster order
- ffsC (QOG08941.1; 367 aa, +): trans-acting enoylreductase FfsC. EC 1.3.1.38
- ffsR (QOG08942.1; 612 aa, +): transcription regulator FfsR
- ffsD (QOG08943.1; 531 aa, +): cytochrome P450 monooxygenase FfsD. EC 1.14.14.1
- ffsA (QOG08944.1; 4090 aa, +): polyketide synthase-nonribosomal peptide synthetase FfsA
- ffsH (QOG08945.1; 564 aa, +): major facilitator superfamily transporter FfsH
- ffsI (QOG08946.1; 340 aa, -): short-chain dehydrogenase/reductase FfsI. EC 1.1.-.-
- FfsE (QOG08947.1; 450 aa, -): alpha/beta hydrolase FfsE. EC 3.4.-.-
- ffsF (QOG08948.1; 411 aa, +): Diels-Alderase FfsF
- ffsJ (QOG08949.1; 614 aa, +): FAD-linked oxidoreductase FfsJ

References: PMID 32913332, doi:10.1038/s41429-020-00368-0